One subsystem of iYL1228, a genome-scale metabolic model of Klebsiella pneumoniae subsp. pneumoniae MGH 78578: 2 reactions and 1 gene.

- H+ + D-Lactaldehyde + Nicotinamide adenine dinucleotide - reduced → (R)-Propane-1,2-diol + Nicotinamide adenine dinucleotide in the cytosol. Lacaldehyde reductase (R-propane-1,2-diol forming) (EC 1.1.1.77), encoded by fucO.
- H+ + L-Lactaldehyde + Nicotinamide adenine dinucleotide - reduced → (S)-Propane-1,2-diol + Nicotinamide adenine dinucleotide in the cytosol. Lacaldehyde reductase (S-propane-1,2-diol forming) (EC 1.1.1.77), encoded by fucO.

Subsystem: Glycerolipid metabolism